A biochemical reaction

## Equation
S-Adenosyl-L-methionine + Thiopurine <=> S-Adenosyl-L-homocysteine + 6-Methylmercaptopurine

## Compounds
  S-Adenosyl-L-methionine (C00019, C15H22N6O5S)
  S-Adenosyl-L-homocysteine (C00021, C14H20N6O5S)
  Thiopurine (C01756, C5H4N4S)
  6-Methylmercaptopurine (C16614, C6H6N4S)

## Substrate-product pairs
  S-Adenosyl-L-methionine / S-Adenosyl-L-homocysteine (RC00003)
  Thiopurine / 6-Methylmercaptopurine (RC00980)

This reaction is S-adenosyl-L-methionine:thiopurine S-methyltransferase.
KEGG reaction R03701

## Enzymes
  thiopurine S-methyltransferase (EC 2.1.1.67)

## Comment
  general reaction (see R08236, R08239 and R08246)
